DTL: pathway-derived functional interactions
Reactome functional interaction network. Organism: Homo sapiens.

- DTL acts on [catalysis, shared input] RPS27A, UBA52, UBB, UBC.
- DTL is acted on by [catalysis] COPS2, COPS3, COPS4, COPS5, COPS6, COPS7A, COPS7B, COPS8, GPS1.
- DTL is acted on by [expression control] E2F1, STAT3.
- DTL is functionally linked, without direction, to [same complex, shared input] CAND1, CCDC22, COMMD1, NEDD8, PCNA, POLD1, POLD2, POLD3, POLD4, RFC1, RFC2, RFC3, RFC4, RFC5, RPA1, RPA2, RPA3, UBE2M.
- DTL is functionally linked, without direction, to [same complex] CUL4A, CUL4B, DDB1, RBX1.